Tropane, piperidine and pyridine alkaloid biosynthesis

ModelSEED model template for Gram-negative bacteria, version 7. Each reaction is followed by the functional roles that bring it into a model.

2 Putrescine <=> NH3 + Homospermidine (rxn00015; conditional)
  requires: homospermidine synthase (EC 2.5.1.44)
H2O + NAD + L-Lysine <=> NADH + NH3 + H+ + Allysine (rxn00309; conditional)
2-Aminoadipate 6-semialdehyde => H2O + H+ + delta1-Piperideine-6-L-carboxylate (rxn01664; conditional)
S-Adenosyl-L-methionine + Putrescine <=> S-Adenosyl-homocysteine + H+ + N-Methylputrescine (rxn00854; conditional)
O2 + N-Methylputrescine => NH3 + H2O2 + 1-Methylpyrrolinium (rxn02828; conditional)
H2O + Atropine <=> H+ + Tropine + Tropate (rxn02542; conditional)
NADP + Tropine <=> NADPH + H+ + Tropinone (rxn02033; conditional)
NADPH + H+ + Tropinone <=> NADP + Pseudotropine (rxn04565; conditional)
Acetyl-CoA + Pseudotropine => CoA + Acetylpseudotropine (rxn14287; conditional)
Piperidine + (E,E)-Piperoyl-CoA => CoA + H+ + Piperine (rxn02805; conditional)
13-Hydroxylupinine + Tiglyl-CoA => CoA + (+)-13alpha-Tigloyloxylupanine (rxn02935; conditional)
H2O + Cocaine <=> H+ + Benzoate + Methyl ecgonine (rxn04559; conditional)
H2O + Methyl ecgonine <=> H+ + Methanol + Ecgonine (rxn04560; gapfilling)
Ecgonine <=> Pseudoecgonine (rxn04561; conditional)
H2O + O2 + Cadaverine => NH3 + H2O2 + 5-Aminopentanal (rxn04571; conditional)
5-Aminopentanal <=> H2O + Piperideine (rxn04572; gapfilling)
CO2 + Anabasine <=> Niacin + Piperideine (rxn03477; gapfilling)
NADPH + O2 + H+ + Senecionine => H2O + NADP + Senecionine N-oxide (rxn05101; conditional)
PLCT + (E)-Cinnamoyl-CoA <=> (E)-Cinnamate + (R)-Phenyllactyl-CoA (rxn07603; conditional)
H2O + (E)-Cinnamate <=> Tropate (rxn04575; gapfilling)
Littorine <=> Daturine (rxn12081; gapfilling)
O2 + 2-Oxoglutarate + Daturine => CO2 + Succinate + (6S)-Hydroxyhyoscyamine (rxn02702; conditional)
O2 + 2-Oxoglutarate + (6S)-Hydroxyhyoscyamine => H2O + CO2 + Succinate + Scopolamine (rxn02654; conditional)
H2O + Acetoacetyl-CoA + Piperideine => CoA + CO2 + H+ + Pelletierine (rxn03478; gapfilling)
Piperideine + Pelletierine <=> H+ + Anapheline (rxn03479; gapfilling)
Acetyl-CoA + Tropine => CoA + Acetyltropine (rxn14332; conditional)